Reaction: diphosphate + Prephytoene diphosphate = 2 (2E,6E,10E)-geranylgeranyl diphosphate
Not balanced or not checked.
Compounds:
- diphosphate (MNXM11; chebi:33019), HO7P2, charge -3, SMILES [H]OP(=O)([O-])OP(=O)([O-])[O-]
- Prephytoene diphosphate (MNXM731559; biggM:prephytedp)
- (2E,6E,10E)-geranylgeranyl diphosphate (MNXM728266; chebi:58756), C20H33O7P2, charge -3, SMILES CC(C)=CCC/C(C)=C/CC/C(C)=C/CC/C(C)=C/COP(=O)([O-])OP(=O)([O-])[O-]

The same reaction in each source database:
- BiGG: Diphosphate + Prephytoene diphosphate = 2 Geranylgeranyl diphosphate C20H33O7P2

Names: Geranylgeranyl-diphosphate geranylgeranyl-diphosphate geranylgeranyltransferase; 15-cis-phytoene synthase
EC numbers: 2.5.1.32 (15-cis-phytoene synthase); 2.5.1.99 (Deleted entry)
Source identifiers: BiGG PHYTES
MetaNetX MNXR146006
